Quazinone (USAN/INN)
KEGG drug D05668

Properties
Formula: C11H10ClN3O
Exact mass: 235.0512
Mol weight: 235.67

Efficacy
Cardiotonic

Cross-references
CAS: 70018-51-8
PubChem: 47207329
LigandBox: D05668
NIKKAJI: J22.769B
